Reaction: ACYL-COA (MNXM491059) + a 1-O-alkyl-2-acetyl-sn-glycerol (MNXM730083) = CoA (MNXM727276) + 1-O-ALKYL-2-ACETYL-3-ACYL-SN-GLYCEROL (MNXM739313)
Not balanced or not checked.

The same reaction in each source database:
- ModelSEED: 1-Alkyl-2-acetyl-sn-glycerol + ACYL-COA = CoA + 1-O-ALKYL-2-ACETYL-3-ACYL-SN-GLYCEROL

Names: 1-hexadecyl-2-acetylglycerol acyltransferase; 1-alkyl-2-acetylglycerol O-acyltransferase; 2.3.1.125-RXN.c; acyl-CoA:1-O-alkyl-2-acetyl-sn-glycerol O-acyltransferase
EC numbers: 2.3.1.125 (1-alkyl-2-acetylglycerol O-acyltransferase)
Source identifiers: ModelSEED rxn17453
MetaNetX MNXR174028
